H1-0: pathway-derived functional interactions
Reactome functional interaction network. Organism: Homo sapiens.

H1-0 is acted on by [activation, same complex] HMGB2.
H1-0 is acted on by [activation] HMGB1, RB1.
H1-0 is functionally linked, without direction, to [activation, inhibition] TP53.
H1-0 is functionally linked, without direction, to [same complex, shared input] DFFB.
H1-0 is functionally linked, without direction, to [shared input] ASF1A, CABIN1, HIRA, HMGA1, HMGA2, UBN1.
H1-0 is inhibited by (-) [inhibition] EP400, LMNB1.